# IGH-MAF fusion to transcriptional activation
KEGG network element N00124, Homo sapiens
Type: Variant

## Definition
IGH-MAF => (CCND2,ITGB7)

## Steps
1. IGH-MAF (MAF*) induces expression of (CCND2,ITGB7).

## Variants
- 4094v1 (IGH-MAF)  IGH-MAF fusion

## Genes
- MAF; MAF bZIP transcription factor (GeneID 4094)
- CCND2; cyclin D2 (GeneID 894)
- ITGB7; integrin subunit beta 7 (GeneID 3695)

## Network maps
- Transcription (cancer) (nt06240)

## Diseases
- Multiple myeloma (H00010)

## References
- Hurt EM et al. Overexpression of c-maf is a frequent oncogenic event in multiple myeloma that promotes proliferation and pathological interactions with bone marrow stroma. Cancer Cell 5:191-9 (2004) doi:10.1016/S1535-6108(04)00019-4
- Chesi M et al. Frequent dysregulation of the c-maf proto-oncogene at 16q23 by translocation to an Ig locus in multiple myeloma. Blood 91:4457-63 (1998) PMID:9616139
